PDGF signalling cascade in fibroblasts [18, 19, 20, 21, 22]
From Growth Factors to Structure: PDGF and TGF‐β in Granulation Tissue Formation. A Literature Review. Josiah Irma, et al. J Cell Mol Med. 2025 Jun;29(11). PMC12152372, F3

PDGF signalling cascade in fibroblasts [18, 19, 20, 21, 22]. Activation of PDGFR activates several pathways leading to cell proliferation, collagen production, myofibroblast differentiation and cell migration. IP3, inositol (1,4,5)‐triphosphate; MAP‐KK, MAP‐kinase kinase/MEK 1/2; MAP‐KKK, MAP‐kinase kinase kinase/RAF; PDGFR, platelet derived growth factor receptor; PIP‐2, phosphatydylinsoitol (4,5)‐biphosphate; PIP3, phosphatidylinositol (3,4,5)‐triphosphate; SRF, serum response factor; TGFβ, transforming growth factor β

Automatic matches of the figure's words to Homo sapiens gene names (unchecked): PDGFRB, PDGFRA, PLCG1, PLCG2, JAK1, JAK2, JAK3, TYK2, KRAS, HRAS, NRAS, RAC1, RNASE1, SOAT1, STAT1, STAT2, STAT3, STAT4, STAT6, STAT5A, STAT5B, SRF, TGFB1, TGFB2, TGFB3, COL6A1, COL6A2, COL6A3, COL6A5, COL6A6, COL7A1, COL8A1, COL8A2, COL9A1, COL9A2, COL9A3, COL10A1, COL11A1, COL11A2, COL12A1, COL13A1, COL14A1, COL15A1, COL16A1, COL17A1, COL18A1, COL19A1, COL20A1, COL21A1, COL22A1, COL23A1, COL24A1, COL25A1, COL26A1, COL27A1, COL28A1, COL1A1, COL1A2, COL4A1, COL4A2, COL4A3, COL4A4, COL4A5, COL4A6, COL5A1, COL5A2, COL5A3, MAP2K1, SGSM3, MAPK3
